Automatic matches of the figure's words to Homo sapiens gene names (unchecked): ARSI, SERPINA5

Caption: CONSORT diagram of patients with metastatic castration-resistant prostate cancer (mCRPC) treated with androgen receptor signalling inhibitors (ARSi). A total of 342 patients with mCRPC who underwent cell-free DNA profiling received ARSi (i.e., abiraterone acetate or enzalutamide). Five patients were excluded from downstream analysis as they were positive for the microsatellite instability (MSI) or hypermutator genotype. VANC, Vancouver Prostate Centre cohort; CORE/PROBIO, Centre for Oncological Research and Prostate Biomarker cohort; PCI, pathway complexity index.
Paper: Increased Pathway Complexity Is a Prognostic Biomarker in Metastatic Castration-Resistant Prostate Cancer. Bram De Laere, et al. Cancers (Basel). 2021 Apr;13(7):1588. PMC8037684, F1
Pathway figure: CONSORT diagram of patients with metastatic castration-resistant prostate cancer (mCRPC) treated with androgen receptor signalling inhibitors (ARSi)
